EC 7.6.2.5: ABC-type heme transporter (BRENDA)

Protein:
- Bacillus subtilis, Bradyrhizobium japonicum, Escherichia coli, Haemophilus influenzae, Marchantia sp., Mycobacterium leprae, Mycobacterium tuberculosis, Paracoccus denitrificans, Porphyra sp., Pseudomonas fluorescens, Rhodobacter capsulatus, Arabidopsis thaliana, Daucus carota, Oenothera berteroana, Oryza sativa [Goldman 1998, Goldman 1996, Jekabsons 1995, Ramseier 1991, Nakazono 1996, Schuster 1994]
- HB8; Thermus thermophilus, Thermus thermophilus HB8 / ATCC 27634 / DSM 579 [Keightley 1998]
- A0A160PR71, A0A160PQ30, A0A169RPR0 (ABC-type heme transporter system HmuTUV encoded by genes hmut, hmuu, and hmuv); Corynebacterium glutamicum [Muraki 2016]

Natural substrates and products:
- ATP + H2O + heme/in -> ADP + phosphate + heme/out (may be involved in transport process essential for the biogenesis of c-type cytochrome); Bradyrhizobium japonicum [Ramseier 1991]
- ATP + H2O + heme/in -> ADP + phosphate + heme/out (the HelABC transporter is specifically involved in heme export for ligation); Escherichia coli [Goldman 1996]
- ATP + H2O + heme/in -> ADP + phosphate + heme/out (the gene for a subunit of an ABC-type heme transporter is transcribed together with the gene for subunit 6 of NADH dehydrogenase); Oryza sativa [Nakazono 1996]
- ATP + H2O + heme[side 1] -> ADP + phosphate + heme[side 2]; Corynebacterium glutamicum [Muraki 2016]

Substrates and products:
- there is a cleft between the N- and C-terminal domains, in which one heme molecule is accommodated with His141 and Tyr240 as axial ligands that are located at the loop regions in the N- and C-terminal domains, respectively. The Fe-N and Fe-O bond distances are 2.2 and 2.1 A, respectively. Heme is accommodated in the heme-binding site of CgHmuT with two different orientations; Corynebacterium glutamicum [Muraki 2016]
- ATP + H2O + heme/in -> ADP + phosphate + heme/out; Paracoccus denitrificans, Haemophilus influenzae, Bacillus subtilis, Escherichia coli, Bradyrhizobium japonicum, Pseudomonas fluorescens, Rhodobacter capsulatus, Mycobacterium leprae, Mycobacterium tuberculosis, Marchantia sp., Porphyra sp., Arabidopsis thaliana, Daucus carota, Oenothera berteroana, Thermus thermophilus, Thermus thermophilus HB8 / ATCC 27634 / DSM 579, Oryza sativa [Goldman 1998, Goldman 1996, Jekabsons 1995, Keightley 1998, Ramseier 1991, Nakazono 1996, Schuster 1994]

Cofactors:
- ATP; Corynebacterium glutamicum [Muraki 2016]

Metals and ions:
- Mg2+ (required); Corynebacterium glutamicum [Muraki 2016]

Function:
- substrate heme is accommodated with two different orientations in the central cleft of the HmuTUV complex protein CgHmuT, in which His141 and Tyr240 are coordinated to the heme as axial ligands; Corynebacterium glutamicum [Muraki 2016]
- physiological function (HmuT from Corynebacterium glutamicum is a heme-binding protein in an ABC-type heme transporter system, HmuTUV. The Corynebacterium glutamicum heme acquisition system consists of HtaA, HtaB, and HmuTUV. Heme is transported into the cytoplasm by this ABC transporter. Heme is captured by the membrane-anchored heme-binding proteins, HtaA and HtaB, and is transferred to HmuT, which is a heme-binding protein for the ABC-type heme transporter HmuUV. Pathogenic bacteria use heme as an iron source partly because heme is the most abundant iron species in their host); Corynebacterium glutamicum [Muraki 2016]

Localisation:
- inner membrane (periplasmic heme-binding protein HmuT binds heme to transport it to an ABC-type heme transporter, which transports it through the inner membrane to the cytoplasm); Corynebacterium glutamicum [Muraki 2016]
- membrane; Escherichia coli [Goldman 1998]
- membrane (CcsA protein has six transmembrane regions with many conserved residues in both cytoplasmic and periplasmic domains); Mycobacterium leprae [Goldman 1998]
- mitochondrion; Arabidopsis thaliana, Daucus carota, Oenothera berteroana, Oryza sativa [Jekabsons 1995, Nakazono 1996, Schuster 1994]
- periplasm (periplasmic heme-binding protein HmuT binds heme to transport it to an ABC-type heme transporter); Corynebacterium glutamicum [Muraki 2016]

Subunits:
- there is a cleft between the N- and C-terminal domains, in which one heme molecule is accommodated with His141 and Tyr240 as axial ligands that are located at the loop regions in the N- and C-terminal domains, respectively. The Fe-N and Fe-O bond distances are 2.2 and 2.1 A, respectively. Heme-binding protein structure comparisons, overview; Corynebacterium glutamicum [Muraki 2016]
- heterodimer; Escherichia coli [Goldman 1996]

Crystal structure:
- purified recombinant His-tagged purified CgHmuT from enzyme complex HmuTUV in the holo-form, hanging drop vapour diffusion method, mixing of 50 mg/ml protein in 50 mM Tris-HCl, pH 8.5, and 200 mM NaCl with precipitant solution containing 2.1 M ammonium sulfate and 0.2 M potassium thiocyanate, X-ray diffraction structure determination and analysis at 1.42 A resolution; Corynebacterium glutamicum [Muraki 2016]

Cloning:
- gene cycB, placed under the control of the T7 promoter and expressed in Escherichia coli; Thermus thermophilus [Keightley 1998]
- gene hmuT, lactose-inducible recombinant expression of His-tagged HmuT in Escherichia coli strain BL21(DE3); Corynebacterium glutamicum [Muraki 2016]
- orf206 in mitochondria may encode a component of a heme transporter involved in cytochrome c biogenesis; Oenothera berteroana [Schuster 1994]
- orf250 that encodes a subunit of the ABC-type heme transporter; Oenothera berteroana [Jekabsons 1995]

Purification:
- recombinant His-tagged HmuT from Escherichia coli strain BL21(DE3) by nickel affinity and anion exchange chromatography, followed by gel filtration and unltrafiltration, HmuT is obtained in holo-form; Corynebacterium glutamicum [Muraki 2016]

Names used:
- ABC-type heme transporter; Corynebacterium glutamicum [Muraki 2016]
- CgHmuT; Corynebacterium glutamicum [Muraki 2016]
- HmuT; Corynebacterium glutamicum [Muraki 2016]
- HmuTUV; Corynebacterium glutamicum [Muraki 2016]
- HmuU; Corynebacterium glutamicum [Muraki 2016]
- HmuV; Corynebacterium glutamicum [Muraki 2016]

References:
[Goldman 1998] Goldman, B.S.; Beck, D.L.; Monika, E.M.; Kranz, R.G. Transmembrane heme delivery systems (1998), Proc. Natl. Acad. Sci. USA, 95, 5003-5008.
[Goldman 1996] Goldman, B.S.; Gabbert, K.K.; Kranz, R.G. Use of heme reporters for studies of cytochrome biosynthesis and heme transport (1996), J. Bacteriol., 178, 6338-6347.
[Jekabsons 1995] Jekabsons, W.; Schuster, W. orf250 encodes a second subunit of an ABC-type heme transporter in Oenothera mitochondria (1995), Mol. Gen. Genet., 246, 166-173.
[Keightley 1998] Keightley, J.A.; Sanders, D.; Todaro, T.R.; Pastuszyn, A.; Fee, J.A. Cloning and expression in Escherichia coli of the cytochrome c552 gene from Thermus thermophilus HB8. Evidence for genetic linkage to an ATP-binding cassette protein and initial characterization of the cycA gene products (1998), J. Biol. Chem., 273, 12006-12016.
[Ramseier 1991] Ramseier, T.M.; Winteler, H.V.; Hennecke, H. Discovery and sequence analysis of bacterial genes involved in the biogenesis of c-type cytochrome (1991), J. Biol. Chem., 266, 7793-7803.
[Nakazono 1996] Nakazono, M.; Ito, Y.; Tsutsumi, N.; Hirai, A. The gene for a subunit of an ABC-type heme transporter is transcribed together with the gene for subunit 6 of NADH dehydrogenase in rice mitochondria (1996), Curr. Genet., 29, 412-416.
[Schuster 1994] Schuster, W. The highly edited orf206 in Oenothera mitochondria may encode a component of a heme transporter involved in cytochrome c biogenesis (1994), Plant Mol. Biol., 25, 33-42.
[Muraki 2016] Muraki, N.; Aono, S. Structural basis for heme recognition by HmuT responsible for heme transport to the heme transporter in Corynebacterium glutamicum (2016), Chem. Lett., 45, 24-26 .